MNXR132540: type 1 galactoside alpha-(1,2)-fucosyltransferase

Reaction: GDP + Methyl-2-alpha-L-fucopyranosyl-alpha-D-galactoside = GDP-L-fucose + methyl alpha-D-galactoside
Not balanced or not checked.
Compounds:
- GDP (MNXM1103285; chebi:58189), C10H12N5O11P2, charge -3, SMILES NC1=NC2=C(N=CN2[C@@H]2O[C@H](COP(=O)([O-])OP(=O)([O-])[O-])[C@@H](O)[C@H]2O)C(=O)N1
- Methyl-2-alpha-L-fucopyranosyl-alpha-D-galactoside (MNXM168344; sabiorkM:29730)
- GDP-L-fucose (MNXM1364175; chebi:17009), C16H25N5O15P2, charge 0, SMILES C[C@@H]1OC(OP(=O)(O)OP(=O)(O)OC[C@H]2O[C@@H](N3C=NC4=C3N=C(N)NC4=O)[C@H](O)[C@@H]2O)[C@@H](O)[C@H](O)[C@@H]1O
- methyl alpha-D-galactoside (MNXM61740; chebi:55507), C7H14O6, charge 0, SMILES CO[C@H]1O[C@H](CO)[C@H](O)[C@H](O)[C@H]1O
EC numbers: 2.4.1.69 (type 1 galactoside alpha-(1,2)-fucosyltransferase)

The same reaction in each source database:
- SABIO-RK 14011: GDP-L-fucose + Methyl alpha-D-galactopyranoside = GDP + Methyl-2-alpha-L-fucopyranosyl-alpha-D-galactoside
